Reaction catalysed:
- sulfite + UDP-alpha-D-glucose + H(+) = UDP-alpha-D-6-sulfoquinovose + H2O
Rhea reactions: sulfite + UDP-alpha-D-glucose + H(+) = UDP-alpha-D-6-sulfoquinovose + H2O (RHEA:13197)
Cofactors recorded on its proteins: NAD(+) (3)

Swiss-Prot proteins (3 in 3 organisms):
- Arabidopsis thaliana (Mouse-ear cress): SQD1 (O48917)
- Spinacia oleracea (Spinach): SQD1 (Q84KI6)
- Sulfolobus acidocaldarius (strain ATCC 33909 / DSM 639 / JCM 8929 / NBRC 15157 / NCIMB 11770): agl3 (Q4JBJ3)

This is EC 3.13.1.1, UDP-sulfoquinovose synthase.
Other names: sulfite:UDP-glucose sulfotransferase
Class: Hydrolases (EC 3.-.-.-) > Acting on carbon-sulfur bonds (EC 3.13.-.-) > Acting on carbon-sulfur bonds (EC 3.13.1.-)
Comments:
- NAD(+) appears to oxidize the substrate to UDP-4-dehydroglucose, which dehydrates to UDP-4-dehydro-6-deoxygluc-5-enose, to which sulfite can add; the reaction is completed when the substrate is rehydrogenated at C-4.
- The enzyme from Arabidopsis thaliana is specific for UDP-Glc and sulfite.
